Pathway figure: Distilling a Visual Network of Retinitis Pigmentosa Gene-Protein Interactions to Uncover New Disease Candidates
Paper: Distilling a Visual Network of Retinitis Pigmentosa Gene-Protein Interactions to Uncover New Disease Candidates. Daniel Boloc, et al. PLoS One. 2015;10(8):e0135307. PMC4534355, F5
Automatic matches of the figure's words to Homo sapiens gene names (unchecked): TCEANC, UBC, CP, RPLP0, PRPF4, YWHAE, AMOT, OFD1

Caption: Snapshot of the RPGeNet generated graph, where the nodes have been reordered to show the interactions, captured when searching for nodes at distance 1 of CEP250 upon the level 1 subnetwork. This query using a non RP-gene retrieved a sub-network that includes 8 RP/LCA-genes (four of which are non-syndromic). As described in the Results section, CEP250 conforms a specific pathway relating NEK2 (RP gene) to USH2A (a gene causing RP and Usher syndrome), via NINL (edges highlighted in red). These bridging genes are all good candidates to contribute to retinal dystrophies. The RP/LCA genes are highlighted by a violet border, while border color for “parent” and “child” nodes is indicated by light blue and green, respectively. The shape, border and core color, as well as node size, are defined as in .
